Compound: Leucomycin A9
KEGG compound C14062

## Properties
* Formula: C37H61NO14
* Exact mass: 743.4092
* Mol weight: 743.88

## Classification
* Lipids > PK  Polyketides > PK04 Macrolides and lactone polyketides

## Cross-references
* CAS: 18361-49-4
* PubChem: 854300
* KNApSAcK: C00018747
* NIKKAJI: J992J
